STE20
Saccharomyces cerevisiae S288C, Gene Ontology annotations (SGD)

Regulator gene: S000000999, mitogen-activated protein kinase kinase kinase kinase STE20

Targets (1):
- STE11 (S000004354), mitogen-activated protein kinase kinase kinase STE11: target of MAP kinase kinase kinase kinase activity, direct assay, during or as part of MAPK cascade, PMID 7608157
